Edc4 (MGI:MGI:2446249)
GO-CAM causal activity model. Organism: Mus musculus.

Annotated activities:
- Edc4 has protein binding; input Rc3h2 [PMID 23583643]
- Edc4 has protein binding; input Rc3h1 [PMID 23583643]
Other statements:
- Edc4 (located in P-body) [PMID 20826699]